caspase 10
KEGG ortholog K04400
Symbol: CASP10
EC: 3.4.22.63

## Pathways
  Apoptosis (map04210)
  RIG-I-like receptor signaling pathway (map04622)
  TNF signaling pathway (map04668)
  Tuberculosis (map05152)
  Hepatitis B (map05161)

## Diseases
  Gastric cancer (H00018)
  Autoimmune lymphoproliferative syndromes (H00108)
  Non-Hodgkin lymphoma (H02418)

## Functional classification
  KEGG Orthology (KO) > Brite Hierarchies > Protein families: metabolism > Peptidases and inhibitors
  Enzymes > 3. Hydrolases > 3.4  Acting on peptide bonds (peptidases) > 3.4.22  Cysteine endopeptidases > 3.4.22.63  caspase-10
  Peptidases and inhibitors > Cysteine peptidases > Family C14: caspase family

## Genes in model organisms
  Homo sapiens (human): CASP10

## Cross-references
  GO: 0097199

## References
  Ng PW et al. Molecular cloning and characterization of two novel pro-apoptotic isoforms of caspase-10. J Biol Chem 274:10301-8 (1999) doi:10.1074/jbc.274.15.10301
  Sakamaki K and Satou Y. Caspases: evolutionary aspects of their functions in vertebrates. J Fish Biol 74:727-53 (2009) doi:10.1111/j.1095-8649.2009.02184.x
  Chowdhury I et al. Caspases - an update. Comp Biochem Physiol B Biochem Mol Biol 151:10-27 (2008) doi:10.1016/j.cbpb.2008.05.010
  Wang J et al. Caspase-10 is an initiator caspase in death receptor signaling. Proc Natl Acad Sci U S A 98:13884-8 (2001) doi:10.1073/pnas.241358198
